Curated chemical-gene interactions, Comparative Toxicogenomics Database
Organism: Canis lupus familiaris

Interactions in context:
- AGT results in increased abundance of the compound (PMID 2831029)
- POMC protein results in increased abundance of the compound (PMID 2831029)

Compound: Aldosterone (MeSH D000450)
